2,4-dihydroxy-7-methoxy-2H-1,4-benzoxazin-3(4H)-one 2-D-glucosyltransferase
Rhea reaction RHEA:33955

Enzyme classification: EC 2.4.1.202, 2,4-dihydroxy-7-methoxy-2H-1,4-benzoxazin-3(4H)-one 2-D-glucosyltransferase
Equation: DIBOA + UDP-alpha-D-glucose = DIBOA beta-D-glucoside + UDP + H(+)
Participants:
- DIBOA: CHEBI:63558; formula C8H7NO4, charge 0; SMILES O=C1C(O)Oc2ccccc2N1O
- UDP-alpha-D-glucose [UDP-α-D-glucose(2−)]: CHEBI:58885; formula C15H22N2O17P2, charge -2; SMILES O=c1ccn([C@@H]2O[C@H](COP(=O)([O-])OP(=O)([O-])O[C@H]3O[C@H](CO)[C@@H](O)[C@H](O)[C@H]3O)[C@@H](O)[C@H]2O)c(=O)[nH]1
- DIBOA beta-D-glucoside [DIBOA β-D-glucoside]: CHEBI:63670; formula C14H17NO9, charge 0; SMILES O=C1[C@@H](O[C@@H]2O[C@H](CO)[C@@H](O)[C@H](O)[C@H]2O)Oc2ccccc2N1O
- UDP [UDP(3−)]: CHEBI:58223; formula C9H11N2O12P2, charge -3; SMILES O=c1ccn([C@@H]2O[C@H](COP(=O)([O-])OP(=O)([O-])[O-])[C@@H](O)[C@H]2O)c(=O)[nH]1
- H(+) [hydron]: CHEBI:15378; formula H, charge 1; SMILES [H+]
Reaction SMILES (left to right): O=C1C(O)OC2=CC=CC=C2N1O.O=C1C=CN([C@@H]2O[C@H](COP(=O)([O-])OP(=O)([O-])O[C@H]3O[C@H](CO)[C@@H](O)[C@H](O)[C@H]3O)[C@@H](O)[C@H]2O)C(=O)N1>>O=C1[C@@H](O[C@@H]2O[C@H](CO)[C@@H](O)[C@H](O)[C@H]2O)OC2=CC=CC=C2N1O.O=C1C=CN([C@@H]2O[C@H](COP(=O)([O-])OP(=O)([O-])[O-])[C@@H](O)[C@H]2O)C(=O)N1.[H+]
Status: approved, chemically balanced.
Cross-references: MetaCyc RXN-7021; KEGG R07426

Enzymes curated in Swiss-Prot (2 proteins, 1 organisms):
- Zea mays (Maize): BX9, DIMBOA UDP-glucosyltransferase BX9 (B4G072; experimental; PMID:11851909, PMID:16666853); Bx8, DIMBOA UDP-glucosyltransferase BX8 (Q8W2B7; experimental; PMID:11851909, PMID:16666853)

Literature: PMID:11851909, PMID:16666853
